Sodium/potassium/calcium exchanger 5 (gene SLC24A5, UniProt Q71RS6, HMDBP07835, locus 15q21.1); also called Na(+)/K(+)/Ca(2+)-exchange protein 5, Solute carrier family 24 member 5

Organism: Homo sapiens
Location: Melanosome; Membrane; Multi-pass membrane protein
General function: Involved in transmembrane transport
Specific function: Cation exchanger involved in pigmentation, possibly by participating in ion transport in melanosomes. Probably transports 1 Ca(2+) and 1 K(+) in exchange for 4 Na(+)
Domains: Na_Ca_ex (PF01699)

Associated metabolites:
Calcium; Sodium

Gene Ontology:
Component: cell part; integral to membrane; membrane part; intrinsic to membrane
Process: transport; establishment of localization; transmembrane transport

References:
PMID 15489334, PMID 17081065, PMID 17999355, PMID 16357253